Pathway: ubiquinone biosynthesis
Organism: Xanthomonas campestris pv. campestris (strain B100)

Class: Cofactor biosynthesis

Member: 4-hydroxybenzoate octaprenyltransferase, gene ubiA (xcc-b100_0418), UniProt B0RMR4, EC 2.5.1.39
  all-trans-octaprenyl diphosphate + 4-hydroxybenzoate = 4-hydroxy-3-(all-trans-octaprenyl)benzoate + diphosphate [RHEA:27782]
  Cofactors: Mg(2+)
  Location: Cell inner membrane; Multi-pass membrane protein
  Evidence for the pathway: by sequence model
Member: Ubiquinone biosynthesis O-methyltransferase, gene ubiG (xcc-b100_1909), UniProt B0RS27, EC 2.1.1.222, 2.1.1.64
  a 3-demethylubiquinol + S-adenosyl-L-methionine = a ubiquinol + S-adenosyl-L-homocysteine + H(+) [RHEA:44380]
  a 3-(all-trans-polyprenyl)benzene-1,2-diol + S-adenosyl-L-methionine = a 2-methoxy-6-(all-trans-polyprenyl)phenol + S-adenosyl-L-homocysteine + H(+) [RHEA:31411]
  Function: O-methyltransferase that catalyzes the 2 O-methylation steps in the ubiquinone biosynthetic pathway.
  Evidence for the pathway: by sequence model
Regulator: Probable protein kinase UbiB, gene ubiB (xcc-b100_0246), UniProt B0RLZ0, EC 2.7.-.-
  Location: Cell inner membrane; Multi-pass membrane protein
  Function: Is probably a protein kinase regulator of UbiI activity which is involved in aerobic coenzyme Q (ubiquinone) biosynthesis.
